# SELL
Organism: Homo sapiens
Protein name: L-selectin

Ligands in cell-cell communication lists:
PODXL2 (Podocalyxin-like protein 2): listed by Baccin 2019 (via LIANA), CellPhoneDB v5, CellTalkDB, Cellinker (via LIANA), ConnectomeDB2025, EMBRACE (via LIANA), ICELLNET v2, LIANA consensus, LRdb, NicheNet v1, NicheNet v2, OmniPath ligrecextra, Ramilowski 2015, connectomeDB2020, iTALK; Signaling by Podocalyxin-like protein; ligand-receptor; Cell adhesion; plasma membrane ligand; literature supported; stimulation; PMID 18606703, 12889478, 26198319, 32196115
CD34 (Hematopoietic progenitor cell antigen CD34): listed by Baccin 2019 (via LIANA), CellPhoneDB v5, CellTalkDB, ConnectomeDB2025, EMBRACE (via LIANA), ICELLNET v2, LIANA consensus, LRdb, NicheNet v1, NicheNet v2, OmniPath ligrecextra, Ramilowski 2015, connectomeDB2020, iTALK; ligand-receptor; Cell adhesion; plasma membrane ligand; literature supported; stimulation; PMID 7692600, 8977216, 12889478, 35922511
SELPLG (P-selectin glycoprotein ligand 1): listed by CellChatDB (via LIANA), CellChatDB v2, CellPhoneDB v5, CellTalkDB, Cellinker (via LIANA), ConnectomeDB2025, ICELLNET v2, LIANA consensus, LRdb, NicheNet v2, OmniPath ligrecextra, Ramilowski 2015, connectomeDB2020, iTALK; SELPLG signalling; cell-cell contact; Signaling by Selectin; ligand-receptor; Cell adhesion; plasma membrane ligand; literature supported; PMID 8892633, 8896607, 10725346, 18250165
CFH (Complement factor H): listed by Baccin 2019 (via LIANA), CellTalkDB, Cellinker (via LIANA), ConnectomeDB2025, ICELLNET v2, LRdb, NicheNet v1, NicheNet v2, OmniPath ligrecextra, Ramilowski 2015, connectomeDB2020, iTALK; Cell adhesion; secreted ligand; literature supported; stimulation; PMID 10377245, 26198319, 32196115
PODXL (Podocalyxin): listed by CellPhoneDB v5, CellTalkDB, ConnectomeDB2025, ICELLNET v2, LIANA consensus, LRdb, NicheNet v2, OmniPath ligrecextra, Ramilowski 2015, connectomeDB2020, iTALK; Signaling by Podocalyxin-like protein; receptor-receptor; Cell adhesion; secreted ligand; literature supported; PMID 22814396, 9625756
VCAN (Versican core protein): listed by Baccin 2019 (via LIANA), CellTalkDB, EMBRACE (via LIANA), ICELLNET v2, LIANA consensus, LRdb, NicheNet v2, OmniPath ligrecextra, Ramilowski 2015, iTALK; ECM interaction; putative; PMID 10950950, 32196115, 10221651
MUC7 (Mucin-7): listed by CellTalkDB, ConnectomeDB2025, ICELLNET v2, LRdb, NicheNet v2, OmniPath ligrecextra, Ramilowski 2015, connectomeDB2020, iTALK; Cell adhesion; secreted ligand; inferred from the human pair; literature supported; PMID 9538010
CALM1 (Calmodulin-1): listed by CellTalkDB, LRdb, OmniPath ligrecextra, iTALK; PMID 21664913, 22711531
CALM2 (Calmodulin-2): listed by CellTalkDB, LRdb, OmniPath ligrecextra, iTALK; PMID 32196115
CALM3 (Calmodulin-3): listed by CellTalkDB, LRdb, OmniPath ligrecextra, iTALK; PMID 32196115
COL18A1 (Collagen alpha-1(XVIII) chain): listed by NicheNet v1; predicted